# EOMES (eomesodermin)

Organism: Homo sapiens
Source: TRRUST v2
Content: regulatory links found by sentence-based text mining and checked by hand

Targets, direction not stated (1):
- IFNG (interferon gamma): PMID 20056084
